Kinetic measurements of one enzymatic reaction
Armoracia rusticana: peroxidase (EC 1.11.1.7), PRXC1C (P15233), PRXC1B (P15232). Source: Kinetic characterization of phenol and aniline derivates as substrates of peroxidase (PMID 15493874).
  - forward direction; pH 7; kcat 90 ± 10 s^-1, rate const. 88 ± 1 s^-1, rate const. 2.3e+04 ± 2000 M^-1 s^-1, concentration(unknown compound) 1e-10 to 1e-09 M, Km(H2O2) 5e-06 ± 1e-06 M, Km(3,5-Dimethoxyphenol) 0.0037 ± 0.0004 M, rate const. 1.7e+07 ± 1.4e+06 M^-1 s^-1, rate const. 2170 ± 121 s^-1

Reaction: H2O2 + 3,5-Dimethoxyphenol <-> 2 H2O + Oxidized donor (SABIO-RK)